Regulator: GAP43
Type: protein
Organism: Homo sapiens
Identifier: P17677
Protein name: Neuromodulin

Targets:
- GAP43 up-regulates Neurite_outgrowth (phenotype) (indirect). PMID 21938722
- GAP43 up-regulates Neurogenesis (phenotype) (indirect). PMID 26865625